Phospholipid metabolism in Burkholderia lata (strain ATCC 17760 / DSM 23089 / LMG 22485 / NCIMB 9086 / R18194 / 383)

Class: Lipid metabolism

Member: Phosphate acyltransferase, gene plsX (Bcep18194_A4232), UniProt Q39I87, EC 2.3.1.274
  a fatty acyl-[ACP] + phosphate = an acyl phosphate + holo-[ACP] [RHEA:42292]
  Location: Cytoplasm
  Function: Catalyzes the reversible formation of acyl-phosphate (acyl-PO(4)) from acyl-[acyl-carrier-protein] (acyl-ACP). This enzyme utilizes acyl-ACP as fatty acyl donor, but not acyl-CoA.
  Evidence for the pathway: by sequence model
Member: Glycerol-3-phosphate acyltransferase, gene plsY (Bcep18194_A5888), UniProt Q39DI4, EC 2.3.1.275
  an acyl phosphate + sn-glycerol 3-phosphate = a 1-acyl-sn-glycero-3-phosphate + phosphate [RHEA:34075]
  Location: Cell inner membrane; Multi-pass membrane protein
  Function: Catalyzes the transfer of an acyl group from acyl-phosphate (acyl-PO(4)) to glycerol-3-phosphate (G3P) to form lysophosphatidic acid (LPA). This enzyme utilizes acyl-phosphate as fatty acyl donor, but not acyl-CoA or acyl-ACP.
  Evidence for the pathway: by sequence model
